Organism: Homo sapiens

Regulation collected from pathway and interaction resources:
Binding partners, no direction known: ATP6V1H [HPRD, SPIKE; PMID 16169070]; [this gene product] [HINT, HuRI; PMID 25596185]; IGSF21 [HPRD, SPIKE; PMID 16169070, 17145710]; LRIF1 [HPRD, SPIKE; PMID 16169070]; RELA [BioGRID, HPRD, SPIKE; PMID 17353187, 12398897, 16189514]

Intercellular roles and location: intracellular

Target: ETHE1
Identifier: O95571
Protein name: Persulfide dioxygenase ETHE1, mitochondrial